CRIPTO3 (Homo sapiens): relations recorded in Comparative Toxicogenomics Database
Pathway Commons computed the links between genes from records about chemicals. Many just mean that two genes share a chemical or a treatment in the cited papers.

CRIPTO3 has its state changed by ALDH1A1 [PMID 16954206, 27793605]; ALDH1A2 [PMID 10862743, 12547725, 16166285, 16368932, 16818722, 16954206 and 4 more]; ALDH1A3 [PMID 16207763, 16836633, 16954206, 17473173, 17526768, 18831967 and 1 more]; CYP26A1 [PMID 16954206, 18059332]; CYP26B1 [PMID 16954206, 29379198]; HCAR2 [PMID 16386710, 16954206]; HCAR3 [PMID 16386710, 16954206]; HMOX1 [PMID 16954206, 21660147]; PPARG [PMID 16954206]; PTGDS [PMID 16386710, 16954206]; PTGS1 [PMID 16386710, 16954206]; RDH10 [PMID 16954206, 16982809]; SDR16C5 [PMID 16954206, 27793605].
CRIPTO3 is affected by CGP 52608 [PMID 28238834]; all-trans-retinoic acid [PMID 16954206]; benzo[a]pyrene [PMID 27901495]; cadmium atom [PMID 24376830]; valproic acid [PMID 29154799].
CRIPTO3 is in a complex with NR6A1; RORA.